Pathway figure: Proposed model for HSCARG regulation of the TLS pathway
Paper: Cellular redox sensor HSCARG negatively regulates the translesion synthesis pathway and exacerbates mammary tumorigenesis. Weicheng Zang, et al. Proc Natl Acad Sci U S A. 2019 Dec 17;116(51):25624-25633. PMC6926050, F6

Caption: A proposed model for HSCARG regulation of the TLS pathway. Oxidative stress leads to disaggregation of HSCARG dimers into monomers and the translocation of HSCARG from the cytoplasm to the nucleus. In the nucleus, HSCARG stimulates the deubiquitination of PCNA via the USP1/UAF1 complex and thereby abrogates the recruitment of POLH and promotes the generation of DSBs, thus elevating mutation rate and exacerbating mammary tumorigenesis.
